D-ARABINOSE (cpd26807) in ModelSEED biochemistry

formula C5H10O5, charge 0, mass 150.0; SMILES O=C[C@@H](O)[C@H](O)[C@H](O)CO; InChIKey PYMYPHUHKUWMLA-WDCZJNDASA-N

Synonyms: aldehydo-D-arabinose

MetaCyc CPD-15700, D-ARABINOSE

Formed in:
- KDO <=> Pyruvate + D-ARABINOSE (rxn18928, EC 4.1.2.23)
- D-Arabinose <=> D-ARABINOSE (rxn44029)
- H2O + 3-O-b-D-galactopyranosyl-D-arabinose <=> beta D-Galactose + D-ARABINOSE (rxn44030)
- H+ [outside] + D-ARABINOSE [outside] <=> H+ [inside] + D-ARABINOSE [inside] (rxn58791)
- NADP + D-Lyxitol <=> NADPH + H+ + D-ARABINOSE (rxn60263)
Consumed in:
- D-ARABINOSE + NAD-P-OR-NOP <=> H+ + D-Arabinono-1,4-lactone + NADH-P-OR-NOP (rxn16854, EC 1.1.1.117)
- ATP + D-ARABINOSE <=> ADP + H+ + D-Arabinose5-phosphate (rxn19366, EC 2.7.1.54)
- NAD + D-ARABINOSE <=> NADH + H+ + D-Arabinono-1,4-lactone (rxn19367, EC 1.1.1.116)
- D-ARABINOSE <=> D-Ribulose (rxn19444, EC 5.3.1.3)
- NADP + D-ARABINOSE <=> NADPH + H+ + D-Arabinono-1,4-lactone (rxn25140, EC 1.1.1.117)